Regulon: DMR_39480 regulon
Species: Desulfovibrio magneticus RS-1
Database: RegPrecise 3
Regulator family: ArsR
Regulator locus tag: DMR_39480
Regulog: DMR_39480 - Desulfovibrionales
Regulator type: Transcription factor
Size: 2 genes in 2 operons
Method: comparative genomics reconstruction; positions are relative to the first gene's start codon

Regulated operons:
- DMR_39490. Site: TAATTCGAAAGATTTCGAAATC at -42 (score 7.4). Genes: DMR_39490: flavodoxin-like fold family protein.
- DMR_39480. Site: TAGTTCGAAACATGTCGAACAC at -11 (score 7.4). Genes: DMR_39480: ArsR family transcriptional regulator.
